RHEA:84287: an N(4)-{6-O-sulfo-beta-D-GlcNAc-(1->2)-alpha-D-Man-(1->3)-[beta-D-Gal-(1->4)-beta-D-GlcNAc-(1->2)-alpha-D-Man-(1->6)]-beta-D-Man-(1->4)-beta-D-GlcNAc-(1->4)-beta-D-GlcNAc}-L-asparaginyl-[protein] + H2O = N-acetyl-D-glucosamine 6-sulfate + an N(4)-{alpha-D-Man-(1->3)-[beta-D-Gal-(1->4)-beta-D-GlcNAc-(1->2)-alpha-D-Man-(1->6)]-beta-D-Man-(1->4)-beta-D-GlcNAc-(1->4)-beta-D-GlcNAc}-L-asparaginyl-[protein]

Left side:
- an N(4)-{6-O-sulfo-beta-D-GlcNAc-(1->2)-alpha-D-Man-(1->3)-[beta-D-Gal-(1->4)-beta-D-GlcNAc-(1->2)-alpha-D-Man-(1->6)]-beta-D-Man-(1->4)-beta-D-GlcNAc-(1->4)-beta-D-GlcNAc}-L-asparaginyl-[protein]: GENERIC:20337; reactive part an N(4)-{6-O-sulfo-beta-D-GlcNAc-(1->2)-alpha-D-Man-(1->3)-[beta-D-Gal-(1->4)-beta-D-GlcNAc-(1->2)-alpha-D-Man-(1->6)]-beta-D-Man-(1->4)-beta-D-GlcNAc-(1->4)-beta-D-GlcNAc}-L-Asn residue (CHEBI:233667)
- H2O [water]: CHEBI:15377; formula H2O, charge 0; SMILES O
Right side:
- N-acetyl-D-glucosamine 6-sulfate [N-acetyl-D-glucosamine 6-sulfate(1−)]: CHEBI:84775; formula C8H14NO9S, charge -1; SMILES CC(=O)N[C@H]1C(O)O[C@H](COS(=O)(=O)[O-])[C@@H](O)[C@@H]1O
- an N(4)-{alpha-D-Man-(1->3)-[beta-D-Gal-(1->4)-beta-D-GlcNAc-(1->2)-alpha-D-Man-(1->6)]-beta-D-Man-(1->4)-beta-D-GlcNAc-(1->4)-beta-D-GlcNAc}-L-asparaginyl-[protein]: GENERIC:20339; reactive part an N(4)-{alpha-D-Man-(1->3)-[beta-D-Gal-(1->4)-beta-D-GlcNAc-(1->2)-alpha-D-Man-(1->6)]-beta-D-Man-(1->4)-beta-D-GlcNAc-(1->4)-beta-D-GlcNAc}-L-Asn residue (CHEBI:233668)
Reaction SMILES (left to right): *N[C@@H](CC(=O)N[C@@H]1O[C@H](CO)[C@@H](O[C@@H]2O[C@H](CO)[C@@H](O[C@@H]3O[C@H](CO[C@H]4O[C@H](CO)[C@@H](O)[C@H](O)[C@@H]4O[C@@H]4O[C@H](CO)[C@@H](O[C@@H]5O[C@H](CO)[C@H](O)[C@H](O)[C@H]5O)[C@H](O)[C@H]4NC(C)=O)[C@@H](O)[C@H](O[C@H]4O[C@H](CO)[C@@H](O)[C@H](O)[C@@H]4O[C@@H]4O[C@H](COS(=O)(=O)[O-])[C@@H](O)[C@H](O)[C@H]4NC(C)=O)[C@@H]3O)[C@H](O)[C@H]2NC(C)=O)[C@H](O)[C@H]1NC(C)=O)C(*)=O.[H]O[H]>>CC(=O)N[C@H]1C(O)O[C@H](COS(=O)(=O)[O-])[C@@H](O)[C@@H]1O.*N[C@@H](CC(=O)N[C@@H]1O[C@H](CO)[C@@H](O[C@@H]2O[C@H](CO)[C@@H](O[C@@H]3O[C@H](CO[C@H]4O[C@H](CO)[C@@H](O)[C@H](O)[C@@H]4O[C@@H]4O[C@H](CO)[C@@H](O[C@@H]5O[C@H](CO)[C@H](O)[C@H](O)[C@H]5O)[C@H](O)[C@H]4NC(C)=O)[C@@H](O)[C@H](O[C@H]4O[C@H](CO)[C@@H](O)[C@H](O)[C@@H]4O)[C@@H]3O)[C@H](O)[C@H]2NC(C)=O)[C@H](O)[C@H]1NC(C)=O)C(*)=O
Status: approved, chemically balanced.

Literature: PMID:35939855
